Medicarpin 3-O-glucoside-6'-malonate (cpd14943) in ModelSEED biochemistry

formula C25H25O12, charge -1, mass 517.0; SMILES COc1ccc2c(c1)O[C@H]1c3ccc(O[C@@H]4O[C@H](COC(=O)CC(=O)[O-])[C@@H](O)[C@H](O)[C@H]4O)cc3OC[C@@H]21; InChIKey BQAJKXKYTQTBDK-PCHDOLKHSA-M

Synonyms: (-)-medicarpin-3-O-glucoside-6''-malonate

KEGG C16224; MetaCyc CPD-4123

Formed in:
- Malonyl-CoA + (-)-Medicocarpin <=> CoA + Medicarpin 3-O-glucoside-6'-malonate (rxn07555, EC 2.3.1.115)
- (-)-Medicocarpin => Medicarpin 3-O-glucoside-6'-malonate (rxn07556)
- H2O + ATP + Malonyl-CoA + (-)-Medicocarpin <=> CoA + PPi + AMP + H+ + Medicarpin 3-O-glucoside-6'-malonate (rxn23896, EC 2.3.1.115)
Consumed in:
- H2O + Medicarpin 3-O-glucoside-6'-malonate => H+ + Malonate + (-)-Medicocarpin (rxn23897)